Curated chemical-gene interactions, Comparative Toxicogenomics Database
Organism: Mus musculus

Interactions in context:
- the compound inhibits the reaction [Haloperidol results in increased expression of FOS protein] (PMID 15140647)
- the compound affects the reaction [Dextromethorphan affects the expression of GCLC mRNA] (PMID 34740715)
- the compound affects the reaction [Dextromethorphan affects the expression of GCLM mRNA] (PMID 34740715)
- the compound inhibits the reaction [Dextromethorphan promotes the reaction [PRKCD protein modified form binds to GRIN2B protein]] (PMID 34740715)
- the compound inhibits the reaction [Dextromethorphan results in increased expression of GRIN2B protein] (PMID 34740715)
- the compound promotes the reaction [GRIN2C protein affects the susceptibility to Ammonium Chloride] (PMID 12971910)
- [the compound co-treated with Dextromethorphan] results in increased activity of and affects the localization of NFE2L2 protein (PMID 34740715)
- the compound inhibits the reaction [Dextromethorphan results in increased phosphorylation of PRKCD protein] (PMID 34740715)

Effects on cell and tissue processes:
- the compound affects the reaction [[Dextromethorphan affects glutathione metabolic process] which affects the abundance of Glutathione], in Prefrontal Cortex (PMID 34740715)
- the compound inhibits the reaction [[Dextromethorphan affects glutathione metabolic process] which results in increased abundance of Glutathione Disulfide], in Prefrontal Cortex (PMID 34740715)
- the compound inhibits the reaction [[Dextromethorphan affects lipid catabolic process] which results in increased abundance of 4-hydroxy-2-nonenal], in Prefrontal Cortex (PMID 34740715)
- the compound inhibits the reaction [Dextromethorphan results in increased locomotion involved in locomotory behavior] (PMID 34740715)
- the compound inhibits the reaction [Dextromethorphan results in increased protein oxidation], in Prefrontal Cortex (PMID 34740715)
- the compound inhibits the reaction [[Dextromethorphan affects reactive oxygen species metabolic process] which results in increased abundance of Reactive Oxygen Species], in Prefrontal Cortex (PMID 34740715)

Compound: traxoprodil mesylate (MeSH C095106)
